CLEC4M
Type: protein
Organism: Homo sapiens
Identifier: Q9H2X3
Protein name: C-type lectin domain family 4 member M

Curated causal relations that act on it:
- S (Spike glycoprotein, Severe acute respiratory syndrome-related coronavirus) up-regulates the activity of CLEC4M by binding.
  Evidence (PMID 15479853; Homo sapiens): Here we show that DC-SIGN and DC-SIGNR enhance infection mediated by the glycoprotein (GP) of Marburg virus (MARV) and the S protein of severe acute respiratory syndrome coronavirus and might promote viral dissemination.